Regulon: CueR regulon
Organism: Yersinia pestis KIM
Source: RegPrecise 3
Regulator type: Transcription factor
Regulation mode: activator (repressor)
Size: 3 genes in 3 operons
Method: comparative genomics reconstruction; positions are relative to the first gene's start codon
Biological process: Copper resistance
Effector: Copper ion, (Cu+)
Regulator family: MerR
Regulator locus tag: y1094
Regulog: CueR - Enterobacteriales

Regulated operons:
- copA. Site: ACCTTCACCTTGCTGGAAGGT at -194 (score 6.3). Genes: copA (y1093): Copper-translocating P-type ATPase (EC 3.6.3.4).
- cueR. Site: ACCTTCCAGCAAGGTGAAGGT at -33 (score 5.6). Genes: cueR (y1094): Copper-responsive transcriptional regulator, MerR family.
- cueO. Site: ACCTTCCCCTAAGAGGAGGGT at -210 (score 6.4). Genes: cueO (y0777): Multicopper oxidase.
